Curated chemical-gene interactions, Comparative Toxicogenomics Database
Organism: Homo sapiens

The compound results in increased expression of protein:
- BAD, CASP3, CASP8, CASP9, CYCS (PMID 33955636)
- BAK1, CDH1 (PMID 29451351)
- BAX (PMID 15740068)
- BCL2 (PMID 19818742)

The compound results in decreased expression of protein:
- CDH2, SNAI1, SNAI2 (PMID 29451351)
- BAX (PMID 19818742)
- BCL2 (PMID 15740068)
- BCL2L1 (PMID 33955636)
- BID (PMID 25954945)

The compound results in decreased phosphorylation of protein:
- EGFR, ERBB2, MAPK1, MAPK3 (PMID 18618485)
- JAK2, STAT3 (PMID 33955636)

The compound results in decreased activity of protein:
- TOP1, TOP2A (PMID 19182879)
- CAT (PMID 33955636)
- CYP1A1 (PMID 23419638)
- PARP1 (PMID 17884996)

The compound results in increased expression of mRNA:
- CIDEA, NBN (PMID 19182879)
- JUN (PMID 15740068)

The compound affects the expression of mRNA:
- BTG2, PCBP4 (PMID 19182879)

The compound results in increased cleavage of protein:
- CASP3, PARP1 (PMID 29451351)

The compound results in increased activity of protein:
- CASP3 (PMID 15740068)

Interactions in context:
- the compound inhibits the reaction [Hydrogen Peroxide results in increased expression of ARNT protein] (PMID 18603805)
- 2-(4-morpholinyl)-8-phenyl-4H-1-benzopyran-4-one inhibits the reaction [the compound promotes the reaction [TGFB1 results in decreased expression of BAX protein]] (PMID 30365941)
- the compound promotes the reaction [TGFB1 results in decreased expression of BAX protein] (PMID 30365941)
- 2-(4-morpholinyl)-8-phenyl-4H-1-benzopyran-4-one inhibits the reaction [the compound inhibits the reaction [TGFB1 results in decreased expression of BCL2 protein]] (PMID 30365941)
- the compound inhibits the reaction [TGFB1 results in decreased expression of BCL2 protein] (PMID 30365941)
- [the compound results in increased susceptibility to sodium arsenite] which results in decreased expression of BID protein (PMID 30125548)
- 2-(4-morpholinyl)-8-phenyl-4H-1-benzopyran-4-one inhibits the reaction [the compound inhibits the reaction [TGFB1 results in increased expression of CASP3 protein]] (PMID 30365941)
- the compound inhibits the reaction [TGFB1 results in increased expression of CASP3 protein] (PMID 30365941)
- the compound results in increased cleavage of and results in increased activity of CASP3 protein (PMID 25954945)
- [the compound results in increased susceptibility to sodium arsenite] which results in increased cleavage of CASP3 protein (PMID 30125548)
- the compound results in increased cleavage of and results in increased activity of CASP8 protein (PMID 25954945)
- [the compound results in increased susceptibility to sodium arsenite] which results in increased cleavage of CASP8 protein (PMID 30125548)
- the compound results in increased cleavage of and results in increased activity of CASP9 protein (PMID 25954945)
- [the compound results in increased susceptibility to sodium arsenite] which results in increased cleavage of CASP9 protein (PMID 30125548)
- the compound inhibits the reaction [Hydrogen Peroxide results in increased expression of EPAS1 protein] (PMID 18603805)
- the compound inhibits the reaction [Hydrogen Peroxide results in increased expression of HIF1A protein] (PMID 18603805)
- the compound inhibits the reaction [Hydrogen Peroxide results in increased expression of HIF3A protein] (PMID 18603805)
- the compound results in increased phosphorylation of and results in increased activity of MAPK8 protein (PMID 15740068)
- the compound inhibits the reaction [[PDGFA protein binds to PDGFB protein] which results in increased abundance of Reactive Oxygen Species] (PMID 16921400)
- the compound inhibits the reaction [[PDGFA protein binds to PDGFB protein] which results in increased secretion of VEGFA protein] (PMID 16921400)
- the compound inhibits the reaction [Hydrogen Peroxide results in increased expression of PGK1 protein] (PMID 18603805)
- the compound inhibits the reaction [TGFB1 results in increased abundance of Malondialdehyde] (PMID 30365941)
- the compound inhibits the reaction [TGFB1 results in increased abundance of Reactive Oxygen Species] (PMID 30365941)
- the compound results in decreased susceptibility to [Doxorubicin affects the activity of TOP2A protein] (PMID 19182879)
- the compound results in decreased susceptibility to [Etoposide affects the activity of TOP2A protein] (PMID 19182879)

Effects on cell and tissue processes:
- 2-(4-morpholinyl)-8-phenyl-4H-1-benzopyran-4-one inhibits the reaction [the compound inhibits the reaction [TGFB1 results in decreased activation of protein kinase B activity]], in Bone Marrow, Mesenchymal Stem Cells, Hepatocytes, Cells, Cultured (PMID 30365941)
- the compound inhibits the reaction [TGFB1 results in decreased activation of protein kinase B activity], in Bone Marrow, Mesenchymal Stem Cells, Hepatocytes, Cells, Cultured (PMID 30365941)
- the compound results in increased apoptotic chromosome condensation, in HCT116 Cells (PMID 33955636)
- the compound results in increased apoptotic process, in Bone and Bones, Cell Line, Tumor (PMID 29451351)
- the compound results in increased apoptotic process, in HL-60 Cells (PMID 30125548)
- [the compound results in increased susceptibility to sodium arsenite] which results in increased apoptotic process, in HL-60 Cells (PMID 30125548)
- sodium arsenite promotes the reaction [the compound results in increased apoptotic process], in HL-60 Cells (PMID 30125548)
- the compound results in decreased cell growth, in Bone and Bones, Cell Line, Tumor (PMID 29451351)
- the compound results in decreased cell population proliferation, in Bone and Bones, Cell Line, Tumor (PMID 29451351)
- the compound results in decreased cellular metabolic process, in HCT116 Cells (PMID 33955636)
- the compound results in increased cellular response to DNA damage stimulus, in HL-60 Cells (PMID 30125548)
- the compound results in increased cellular response to DNA damage stimulus, in HCT116 Cells (PMID 33955636)
- [the compound results in increased susceptibility to sodium arsenite] which results in increased cellular response to DNA damage stimulus, in HL-60 Cells (PMID 30125548)
- sodium arsenite promotes the reaction [the compound results in increased cellular response to DNA damage stimulus], in HL-60 Cells (PMID 30125548)
- the compound results in decreased cellular response to reactive oxygen species, in Human Umbilical Vein Endothelial Cells, Cell Line (PMID 22683914)
- [the compound results in decreased cellular response to reactive oxygen species] which affects the localization of RELA protein, in Human Umbilical Vein Endothelial Cells, Cell Line (PMID 22683914)
- [the compound results in decreased cellular response to reactive oxygen species] which results in decreased expression of ICAM1 mRNA, in Human Umbilical Vein Endothelial Cells, Cell Line (PMID 22683914)
- [the compound results in decreased cellular response to reactive oxygen species] which results in decreased expression of MMP1 mRNA, in Human Umbilical Vein Endothelial Cells, Cell Line (PMID 22683914)
- [the compound results in decreased cellular response to reactive oxygen species] which results in decreased expression of MMP2 mRNA, in Human Umbilical Vein Endothelial Cells, Cell Line (PMID 22683914)
- [the compound results in decreased cellular response to reactive oxygen species] which results in decreased expression of MMP9 mRNA, in Human Umbilical Vein Endothelial Cells, Cell Line (PMID 22683914)
- [the compound results in decreased cellular response to reactive oxygen species] which results in decreased expression of SELE mRNA, in Human Umbilical Vein Endothelial Cells, Cell Line (PMID 22683914)
- [the compound results in decreased cellular response to reactive oxygen species] which results in decreased expression of VCAM1 mRNA, in Human Umbilical Vein Endothelial Cells, Cell Line (PMID 22683914)
- [the compound results in decreased cellular response to reactive oxygen species] which results in decreased positive regulation of cell death, in Human Umbilical Vein Endothelial Cells, Cell Line (PMID 22683914)
- [the compound results in decreased cellular response to reactive oxygen species] which results in decreased positive regulation of NF-kappaB transcription factor activity, in Human Umbilical Vein Endothelial Cells, Cell Line (PMID 22683914)
- [the compound results in decreased cellular response to reactive oxygen species] which results in decreased positive regulation of NIK/NF-kappaB signaling, in Human Umbilical Vein Endothelial Cells, Cell Line (PMID 22683914)
- [[the compound results in decreased cellular response to reactive oxygen species] which results in decreased positive regulation of NIK/NF-kappaB signaling] which affects the localization of RELA protein, in Human Umbilical Vein Endothelial Cells, Cell Line (PMID 22683914)
- [the compound results in decreased cellular response to reactive oxygen species] which results in decreased positive regulation of p38MAPK cascade, in Human Umbilical Vein Endothelial Cells, Cell Line (PMID 22683914)
- the compound inhibits the reaction [sodium arsenite results in increased glutathione biosynthetic process], in HL-60 Cells (PMID 30125548)
- the compound results in decreased glutathione biosynthetic process, in HL-60 Cells (PMID 30125548)
- the compound affects lipid catabolic process, in HCT116 Cells (PMID 33955636)
- [the compound affects lipid catabolic process] which results in increased abundance of Thiobarbituric Acid Reactive Substances, in HCT116 Cells (PMID 33955636)
- the compound inhibits the reaction [INS1 protein results in increased micronucleus organization], in Kidney, Epithelial Cells, Cell Line (PMID 30266311)
- the compound inhibits the reaction [INS protein results in increased mitochondrial depolarization], in Kidney, Epithelial Cells, Cell Line (PMID 30266311)
- the compound inhibits the reaction [TGFB1 results in increased negative regulation of cell population proliferation], in Bone Marrow, Mesenchymal Stem Cells, Hepatocytes, Cells, Cultured (PMID 30365941)
- the compound promotes the reaction [sodium arsenite results in increased negative regulation of cell population proliferation], in Myeloid Progenitor Cells, Cell Line, Tumor (PMID 25954945)
- the compound results in increased negative regulation of cell population proliferation, in Myeloid Progenitor Cells, Cell Line, Tumor (PMID 25954945)
- sodium arsenite promotes the reaction [the compound results in increased negative regulation of cell population proliferation], in Myeloid Progenitor Cells, Cell Line, Tumor (PMID 25954945)
- the compound results in increased negative regulation of mitochondrial membrane potential, in Myeloid Progenitor Cells, Cell Line, Tumor (PMID 25954945)
- the compound results in increased negative regulation of mitotic cell cycle, in HL-60 Cells (PMID 30125548)
- [the compound results in increased susceptibility to sodium arsenite] which results in increased negative regulation of mitotic cell cycle, in HL-60 Cells (PMID 30125548)
- the compound inhibits the reaction [TGFB1 results in increased negative regulation of superoxide dismutase activity], in Bone Marrow, Mesenchymal Stem Cells, Hepatocytes, Cells, Cultured (PMID 30365941)
- 2-(4-morpholinyl)-8-phenyl-4H-1-benzopyran-4-one inhibits the reaction [the compound inhibits the reaction [TGFB1 results in increased positive regulation of apoptotic process]], in Bone Marrow, Mesenchymal Stem Cells, Hepatocytes, Cells, Cultured (PMID 30365941)
- the compound inhibits the reaction [TGFB1 results in increased positive regulation of apoptotic process], in Bone Marrow, Mesenchymal Stem Cells, Hepatocytes, Cells, Cultured (PMID 30365941)
- the compound promotes the reaction [sodium arsenite results in increased positive regulation of apoptotic process], in Myeloid Progenitor Cells, Cell Line, Tumor (PMID 25954945)
- the compound results in increased positive regulation of apoptotic process, in Myeloid Progenitor Cells, Cell Line, Tumor (PMID 25954945)
- the compound affects reactive oxygen species metabolic process, in HCT116 Cells, Intracellular Space (PMID 33955636)
- [the compound affects reactive oxygen species metabolic process] which results in increased abundance of Reactive Oxygen Species, in HCT116 Cells, Intracellular Space (PMID 33955636)
- the compound affects regulation of mitochondrial membrane potential, in HCT116 Cells, Mitochondria (PMID 33955636)
- [the compound results in increased susceptibility to sodium arsenite] which affects regulation of mitochondrial membrane potential, in HL-60 Cells (PMID 30125548)
- the compound results in decreased wound healing, spreading of cells, in Bone and Bones, Cell Line, Tumor (PMID 29451351)

Compound: delphinidin (MeSH C017185)
